Pathway: hydrogen sulfide biosynthesis
Organism: Serratia proteamaculans (strain 568)

Class: Sulfur metabolism

Sub-pathway: sulfite from sulfate
Step 1 of 3: Sulfate adenylyltransferase subunit 2, gene cysD (Spro_0818), UniProt A8G9Y4, EC 2.7.7.4
  sulfate + ATP + H(+) = adenosine 5'-phosphosulfate + diphosphate [RHEA:18133]
  Function: With CysN forms the ATP sulfurylase (ATPS) that catalyzes the adenylation of sulfate producing adenosine 5'-phosphosulfate (APS) and diphosphate, the first enzymatic step in sulfur assimilation pathway. APS synthesis involves the formation of a high-energy phosphoric-sulfuric acid anhydride bond driven by GTP hydrolysis by CysN coupled to ATP hydrolysis by CysD.
  Evidence for the pathway: by sequence model
Step 3 of 3: Phosphoadenosine 5'-phosphosulfate reductase, gene cysH (Spro_0812), UniProt A8G9X8, EC 1.8.4.8
  [thioredoxin]-disulfide + sulfite + adenosine 3',5'-bisphosphate + 2 H(+) = [thioredoxin]-dithiol + 3'-phosphoadenylyl sulfate [RHEA:11724]
  Location: Cytoplasm
  Function: Catalyzes the formation of sulfite from phosphoadenosine 5'-phosphosulfate (PAPS) using thioredoxin as an electron donor.
  Evidence for the pathway: by sequence model

Sub-pathway: hydrogen sulfide from sulfite (NADPH route)
Step 1 of 1: Sulfite reductase [NADPH] hemoprotein beta-component, gene cysI (Spro_0811), UniProt A8G9X7, EC 1.8.1.2
  hydrogen sulfide + 3 NADP(+) + 3 H2O = sulfite + 3 NADPH + 4 H(+) [RHEA:13801]
  Cofactors: siroheme, [4Fe-4S] cluster
  Evidence for the pathway: by sequence model
Step 1 of 1: Sulfite reductase [NADPH] flavoprotein alpha-component, gene cysJ (Spro_0810), UniProt A8G9X6, EC 1.8.1.2
  hydrogen sulfide + 3 NADP(+) + 3 H2O = sulfite + 3 NADPH + 4 H(+) [RHEA:13801]
  Cofactors: FAD, FMN
  Evidence for the pathway: by sequence model
